MNXR136722: reaction in the MetaNetX namespace

Reaction: Indole-3-acetaldoxime (MNXM1106910) = S-(Indolylmethylthiohydroximoyl)-L-cysteine (MNXM735008)
Not balanced or not checked.
Compounds:
- Indole-3-acetaldoxime (MNXM1106910; seedM:cpd03466)
- S-(Indolylmethylthiohydroximoyl)-L-cysteine (MNXM735008; chebi:80546), C13H15N3O3S, charge 0, SMILES N[C@@H](CS/C(CC1=CNC2=C1C=CC=C2)=N\O)C(=O)O

The same reaction in each source database:
- ModelSEED rxn11705: Indole-3-acetaldoxime = S-(Indolylmethylthiohydroximoyl)-L-cysteine
